Relations of Homo sapiens GRK7 in Comparative Toxicogenomics Database, through Pathway Commons

GRK7 is affected by aflatoxin B1 [PMID 27153756]; aristolochic acid A [PMID 33212167]; benzo[a]pyrene [PMID 27901495]; bisphenol A [PMID 31601247]; oxaliplatin [PMID 17762391]; propanal [PMID 26079696]; valproic acid [PMID 29154799].